MNXR182007: p-diphenol oxidase

Reaction: 4 o-Benzosemiquinone + 2 H2O = 4 catechol + O2
Mass and charge balanced.
Compounds:
- o-Benzosemiquinone (MNXM1107586; keggC:C05060), C6H5O2, charge 0, SMILES [O]C1=C(O)C=CC=C1
- H2O (WATER; mnx:WATER), H2O, charge 0, SMILES [H]O[H]
- catechol (MNXM731896; chebi:18135), C6H6O2, charge 0, SMILES OC1=CC=CC=C1O
- O2 (MNXM735438; chebi:15379), O2, charge 0, SMILES O=O
EC numbers: 1.10.3.2 (laccase)

The same reaction in each source database:
- ModelSEED rxn36753 (p-diphenol oxidase; LACCASE-RXN.c.metaexp.CATECHOL_CPD-12560; benzenediol:oxygen oxidoreductase; laccase; urishiol oxidase; urushiol oxidase): O2 + 4 Catechol = 2 H2O + 4 o-Benzosemiquinone
